Automatic matches of the figure's words to Homo sapiens gene names (unchecked): GABPA, NFE2L2, KEAP1, NPRL3, HMOX1, SOD1, SOD2, SOD3, TNF, IL6

Caption: Proposed mechanism of midazolam for ameliorating acute liver injury and related oxidative stress induced by CCL4. Under normal physiological conditions, the Nrf2 protein level is tightly controlled by Keap1. Upon oxidative stress treatment, midazolam can bind to Keap1 stably, and hinder the coalition between Keap1 and Nrf2. Nrf2 is released and translocation to the nucleus to bind to AREs and initiate the anti-oxidative response by upregulating the expression of downstream target genes including HO-1 and SOD, which then decreases intracellular ROS production and alleviates oxidative stress-induced cytotoxicity. Midazolam ameliorates acute liver injury induced by carbon tetrachloride via enhancing Nrf2 signaling pathway.
Paper: Midazolam Ameliorates Acute Liver Injury Induced by Carbon Tetrachloride via Enhancing Nrf2 Signaling Pathway. Yongyan Zhang, et al. Front Pharmacol. 2022;13:940137. PMC9304748, F10
Pathway figure: Midazolam Ameliorates Acute Liver Injury Induced by Carbon Tetrachloride via Enhancing Nrf2 Signaling Pathway
